HIVEP1: pathway-derived functional interactions
Reactome functional interaction network. Organism: Homo sapiens.

HIVEP1 is acted on by [expression control] GATA2, NFKB1, TCF7L2.